EC 1.4.9.1, methylamine dehydrogenase (amicyanin) (SABIO-RK enzyme)
Other names: amine dehydrogenase; primary-amine dehydrogenase; amine: (acceptor) oxidoreductase (deaminating); primary-amine:(acceptor) oxidoreductase (deaminating); methylamine:amicyanin oxidoreductase (deaminating)
Class: Oxidoreductases > Acting on the CH-NH(2) group of donors > With a copper protein as acceptor

Reactions measured:
- H2O + Acceptor + RCH2NH2 <-> NH3 + Aldehyde + Reduced acceptor
- H2O + Acceptor + 1,3-Diaminopropane <-> NH3 + 3-Aminopropanal + Reduced acceptor
- H2O + Acceptor + Histamine <-> NH3 + Reduced acceptor + Imidazole-4-acetaldehyde
- H2O + Ethanolamine + Acceptor <-> NH3 + Glycolaldehyde + Reduced acceptor
- H2O + Methylamine + Amicyanin <-> NH3 + Formaldehyde + Reduced amicyanin
- H2O + Methylamine <-> 2 H+ + NH3 + Formaldehyde
- H2O + Acceptor + Spermidine <-> 4-Aminobutanal + Reduced acceptor + 1,3-Diaminopropane
- H2O + 2-Phenylethylamine + Acceptor <-> NH3 + Phenylacetaldehyde + Reduced acceptor
- H2O + Methylamine + Acceptor <-> NH3 + Formaldehyde + Reduced acceptor
- H2O + Acceptor + Butylamine <-> NH3 + Butanal + Reduced acceptor
- H2O + Acceptor + Benzylamine <-> NH3 + Benzaldehyde + Reduced acceptor
- H2O + Acceptor + 1,10-Diaminodecane <-> NH3 + Reduced acceptor + 10-Aminodecanal
- H2O + Acceptor + Cadaverine <-> NH3 + Reduced acceptor + 5-Aminopentanal
- H2O + Acceptor + 1,6-Diaminohexane <-> NH3 + Reduced acceptor + 6-Aminohexanal
- H2O + Acceptor + 1,7-Diaminoheptane <-> NH3 + Reduced acceptor + 7-Aminoheptanal
- H2O + Acceptor + 1,8-Diaminooctane <-> NH3 + Reduced acceptor + 8-Aminooctanal
- H2O + Acceptor + 1,9-Diaminononane <-> NH3 + Reduced acceptor + 9-Aminononanal
- H2O + Acceptor + Amylamine <-> NH3 + Reduced acceptor + Pentanal
- H2O + Ethylamine + Acceptor <-> NH3 + Acetaldehyde + Reduced acceptor
- H2O + Acceptor + Propylamine <-> NH3 + Propanal + Reduced acceptor